MNXR180050: trans-4-Hydroxy-L-proline:NAD+ 5-oxidoreductase

Reaction: NADH + (3R,5S)-1-pyrroline-3-hydroxy-5-carboxylate = 4-hydroxyproline + NAD(+)
Not balanced or not checked.
Compounds:
- NADH (MNXM10; chebi:57945), C21H27N7O14P2, charge -2, SMILES NC(=O)C1=CN([C@@H]2O[C@H](COP(=O)([O-])OP(=O)([O-])OC[C@H]3O[C@@H](N4C=NC5=C4N=CN=C5N)[C@H](O)[C@@H]3O)[C@@H](O)[C@H]2O)C=CC1
- (3R,5S)-1-pyrroline-3-hydroxy-5-carboxylate (MNXM1372469; chebi:62612), C5H6NO3, charge -1, SMILES O=C([O-])[C@@H]1C[C@@H](O)C=N1
- 4-hydroxyproline (MNXM736066; seedM:cpd29317)
- NAD(+) (MNXM8; chebi:57540), C21H26N7O14P2, charge -1, SMILES NC(=O)C1=CC=C[N+]([C@@H]2O[C@H](COP(=O)([O-])OP(=O)([O-])OC[C@H]3O[C@@H](N4C=NC5=C4N=CN=C5N)[C@H](O)[C@@H]3O)[C@@H](O)[C@H]2O)=C1
EC numbers: 1.5.1.2 (pyrroline-5-carboxylate reductase)

The same reaction in each source database:
- ModelSEED rxn31762 (trans-4-Hydroxy-L-proline:NAD+ 5-oxidoreductase; rxn754_c): NADH + 2 H+ + 3-Hydroxy-L-1-pyrroline-5-carboxylate = NAD + 4-hydroxyproline
